# galactosylgalactosylxylosylprotein 3-beta-glucuronosyltransferase 2
KEGG ortholog K10157
Symbol: B3GAT2
EC: 2.4.1.135

Pathways
Mannose type O-glycan biosynthesis (map00515)
Metabolic pathways (map01100)

Functional classification
KEGG Orthology (KO) > Brite Hierarchies > Protein families: metabolism > Glycosyltransferases
Enzymes > 2. Transferases > 2.4  Glycosyltransferases > 2.4.1  Hexosyltransferases > 2.4.1.135  galactosylgalactosylxylosylprotein 3-beta-glucuronosyltransferase
Glycosyltransferases > Glycan extension > O-Glycan

Genes in model organisms
Homo sapiens (human): B3GAT2
Mus musculus (house mouse): B3gat2
Rattus norvegicus (rat): B3gat2
Danio rerio (zebrafish): b3gat2

Cross-references
GO: 0015018
CAZy: GT43

References
Marcos I et al. Cloning, characterization, and chromosome mapping of the human GlcAT-S gene. J Hum Genet 47:677-80 (2002) doi:10.1007/s100380200103
